CWC2 (SGD:S000002368)
GO-CAM causal activity model. Organism: Saccharomyces cerevisiae S288C.

Annotated activities:
- CWC2 has U6 snRNA binding [direct assay: PMID 19435883]
- CWC2 acts in mRNA splicing, via spliceosome [mutant phenotype: PMID 12088152]
- CWC2 has zinc ion binding [automatically integrated combinatorial: PMID 30358795]
Other statements:
- CWC2 (part of Prp19 complex) [physical interaction: PMID 12088152]
- CWC2 (part of U2-type catalytic step 1 spliceosome) [direct assay: PMID 19435883]
- CWC2 (part of U2-type catalytic step 2 spliceosome) [direct assay: PMID 19435883]